EC 3.2.1.1: alpha-amylase (BRENDA) (part 25 of 48)

Function (continued):
- physiological function (the alpha-amylase is essential for growth on starch, glycogen, and pullulan); Saccharolobus solfataricus [Worthington 2003]
- physiological function (the enzyme may have a role to provide branched maltooligosaccharides to stimulate the growth of beneficial microorganisms in the human intestine); Ruminococcus bromii [Jung 2019]

Expression:
- barley seeds, starch and sucrose are the best carbon sources for fungal growth and production of alpha-amylase at 25°C. Urea, glycine and sodium nitrate are the best nitrogen sources; Aspergillus oryzae [Adejuwon 2017]
- bread, starch, maltose, sucrose, lactose, glucose and galactose support growth and alpha-amylase production. Bread is the most supportive with optimum activity of about 29 units per mg protein within 216 and 240 hr; Lasiodiplodia theobromae [Adejuwon 2011]
- highest amylase production is observed in wheat bran supplemented with nutrient solution (pH 4.0) after 96 hours of cultivation, reaching 417.2 U/g of dry substrate; Lichtheimia ramosa [De Oliveira 2016]
- potassium nitrate, ammonium sulfate and casein, casein as nitrogen source in the defined growth medium with starch as carbon source support the highest activity of alpha-amylase; Aspergillus flavus [Adejuvon 2018]
- with potassium nitrate as a nitrogen source, maltose and glucose are the best carbon sources for fungal growth and production of the most active alpha-amylases at 25°C. Ammonium chloride and ammonium sulfate are the best nitrogen sources for production of alpha-amylase when starch is the carbon source; Aspergillus vadensis [Adejuwon 2017]
- down-regulated (aspartate is identified as the most repressing sole carbon source for alpha-amylase production. Repression by glucose); Saccharolobus solfataricus [Haseltine 1996]
- down-regulated (levels of alpha-amylase mRNA are reduced 10fold as a consequence of yeast extract medium supplementation to sucrose minimal medium); Saccharolobus solfataricus [Haseltine 1999b]
- up-regulated (Amy1 activity increases by 55% in the intracellular fraction after Cryptococcus flavus growth in the presence of 0.0005 mg/ml Cryptococcus tunicamycin); Saitozyma flava [de Barros 2009]
- up-regulated (constitutively produced at low levels but can be induced further by starch addition); Saccharolobus solfataricus [Haseltine 1996]
- up-regulated (enzyme production is stimulated by peptone 0.3% w/v and yeast extract 0.2% w/v); Bacillus sp. (in: Bacteria) [Kubrak 2010]
- up-regulated (glutamate is the most derepressing sole carbon source for alpha-amylase production); Saccharolobus solfataricus [Haseltine 1996]
- up-regulated (glycosyl hydrolase production in Sulfolobus solfataricus requires a trans-acting factor for wild-type levels of expression); Saccharolobus solfataricus [Haseltine 1999a]
- up-regulated (induction of expression using submerged fermentation of mango kernels as substrate by Fusarium solani); Fusarium solani [Kumar 2012]
- up-regulated (induction when cells which were maintained in sucrose minimal medium with yeast extract are down shifted to sucrose minimal medium without yeast extract addtion); Saccharolobus solfataricus [Haseltine 1999b]
- up-regulated (the highest level of amylase activity is detected in the broth fractions after 8 h of cell growth and enzyme activities decreased thereafter); Lactobacillus amylovorus [Eom 2009]
- up-regulated (the maximum production of enzyme is observed on the medium containing 0.5% (w/v) cassava starch, 0.5% (w/v) tryptone, yeast extract, soymeal, ammonium chloride, and ammonium nitrate enhance the amylase production); Geobacillus sp. [Dheeran 2010]

Localisation:
- AmyH contains a signal peptide with diagnostic features of export via the Twin-ariginine translocase Tat, AmyH is translocated post-translationally most likely in a folded and active conformation, and might thus be a substrate of the Tat pathway; Haloarcula hispanica [Hutcheon 2005]
- cell wall (bound to); Hyphopichia burtonii [Moulin 1978]
- chloroplast; Pisum sativum [Beers 1990]
- cytoplasm; Bacillus mojavensis, Anabaena sp., Haloarcula japonica, Paenibacillus sp. SSG-1 [Hmidet 2010, Reyes-Sosa 2010, Onodera 2013, Xu 2018]
- cytoplasmic membrane; Streptomyces hygroscopicus [Hoshiko 1987]
- extracellular; Moesziomyces antarcticus, Thermoanaerobacter thermohydrosulfuricus, Lipomyces starkeyi, Fusidium sp., Streptomyces venezuelae, Brevibacillus brevis, Bacillus licheniformis, Saccharomycopsis fibuligera, Streptomyces hygroscopicus, Aspergillus awamori, Calvatia gigantea, Bacillus sp. (in: Bacteria), Bacillus subtilis, Thermomonospora curvata, Ruminobacter amylophilus, Pyrococcus furiosus, Alicyclobacillus acidocaldarius, Geobacillus stearothermophilus, Corallococcus coralloides, Streptomyces megasporus, Halomonas meridiana, Micrococcus luteus, Kocuria varians, Thermomyces lanuginosus, Lacticaseibacillus manihotivorans, Saitozyma flava, Gracilibacillus dipsosauri, Geobacillus thermodenitrificans, Vibrio sp., Bacillus amyloliquefaciens, Apis mellifera, Hyphopichia burtonii, Fusicoccum sp., Alkalimonas amylolytica, Pyrococcus sp., Halorubrum xinjiangense, Haloarcula sp., Fusarium solani, Mycothermus thermophilus, Lichtheimia ramosa, Streptomyces fragilis, Aspergillus oryzae, Trichoderma pseudokoningii, Ruminococcus bromii, Haloterrigena turkmenica, Geobacillus sp. 4j, Lasiodiplodia theobromae, Aspergillus vadensis, Aspergillus flavus [De Mot 1987, Melasniemi 1987, Kelly 1985, Ohno 1992, Virolle 1988b, Tsvetkov 1989, Bajpai 1989, Gogoi 1987, Hoshiko 1987, Bhella 1985, Kekos 1983, Uchino 1982, Maentsaelae 1979, Glymph 1977, McWethy 1977, Jorgensen 1997, Igarashi 1998, Schwermann 1994, Pfueller 1969, Farez-Vidal 1995, Dey 1999, Coronado 2000, Dercova 1991, Ilori 1997, Adeleye 1990]
- extracellular; further papers [Mishra 1996, Aguilar 2000, Wanderley 2004, Deutch 2002, Das 2004, Ezeji 2005, Najafi 2005a, De 2005, Babacan 2005, Najafi 2005b, Ul-Haq 2007, Takeuchi 2006, Champreda 2007, Wang 2006, Ghasemi 2007, Wang 2007, Galdino 2011, Hostinova 2010, Dong 1997, Tachibana 1996, Brown 2013, Moshfegh 2013, Fukushima 2005, Kumar 2012, Aquino 2003b]
- extracellular; further papers [De Oliveira 2016, Nithya 2017, Bhanja Dey 2015, Abdulaal 2018, Jung 2019, Santorelli 2016, Roy 2015, Abdullah 2015, Jiang 2016, Arabaci 2018, Jiang 2015, Adejuwon 2011, Adejuwon 2017, Adejuvon 2018]
- extracellular (AmyA is secreted); Halothermothrix orenii [Sivakumar 2006]
- extracellular (alpha-amylase is primarily extracellular); Pyrococcus furiosus [Brown 1990]
- extracellular (alpha-amylase production, the addition of cAMP to the medium containing glucose does not result in the repression of enzyme synthesis. The addition of 1% maltose to the starch arginine medium results in a twofold enhancement in enzyme titers. Polyurethane foam-immobilzed cells secret alpha-amylase, which is higher than that with the free cells); Geobacillus thermoleovorans [Rao 2009]
- extracellular (contains cell-associated and secreted alpha-amylase. Inactivation of the amyA gene results in a complete loss of activity, suggesting that the same protein is responsible for the alpha-amylase activity at both locations); Sulfolobus acidocaldarius [Ellen 2009]
- extracellular (isolated from a deep-sea hydrothermal vent); Thermococcus sp. [Wang 2008]
- extracellular (native alpha-amylase); Pyrococcus woesei [Konsoula 2008]
- extracellular (production of extracellular alkaline alpha-amylase, optimization of solid state fermentation. Maximum yields of 216000 and 172800 U/g are achieved by employing lentil husk and wheat bran as substrates in 0.1 M carbonate/bicarbonate puffer at pH 10 with initial moisture level at 24 h. Inoculum size and buffer solution level are found to be 20% and 1:0.5 for two solid substrates); Bacillus sp. (in: Bacteria) [Baysal 2008]
- extracellular (the enzyme contains a signal peptide); Callosobruchus chinensis, Tribolium castaneum [Channale 2016]
- extracellular (the enzyme harbors a predicted signal peptide); Tepidimonas fonticaldi [Allala 2019]
- extracellular (the enzyme is secreted); Homo sapiens, Haloarcula hispanica, Geobacillus thermodenitrificans, Lactococcus lactis, Blattella germanica, Bacillus amyloliquefaciens, Thermomyces dupontii, Laceyella sacchari, Microbacterium foliorum [Fisher 2006, Hutcheon 2005, Ezeji 2006, Wasko 2010, Myers 2018, Du 2018, Wang 2019, Shukla 2016, Roohi 2018]
- extracellular (the first 21 amino acids of the enzyme sequence are presumed to be a signal peptide); Aspergillus flavus [Karim 2018]
- extracellular (the secretion of the enzyme occurs most actively between the end of the exponential phase to an early stationary phase); Bacillus subtilis [Dercova 1991]
- extracellular (when this medium is enriched with starch, alpha-amylase activity is excreted to the medium in low concentration); Haloferax mediterranei [Perez-Pomares 2003]
- extracellular characterization of the rate-limiting step of the secretion of amylase overproduced during the exponential phase of growth; Bacillus subtilis [Leloup 1997]
- extracellular the enzyme has a signal peptide of 25 amino acids at the N-terminus SH3; Exiguobacterium sp. [Emampour 2015]
- intracellular; Pseudomonas sp., Pyrococcus furiosus, Oryza sativa, Thermotoga maritima, Thermotoga neapolitana, Paenibacillus sp. SSG-1 [Kato 1975, Laderman 1993, Chiba 1991, Ballschmiter 2006, Park 2010, Xu 2018]
- intracellular (AmyD); Aspergillus niger [van der Kaaij 2007]
- intracellular (alpha-amylase is primarily extracellular); Pyrococcus furiosus [Brown 1990]
- intracellular (contains cell-associated and secreted alpha-amylase. Inactivation of the amyA gene results in a complete loss of activity, suggesting that the same protein is responsible for the alpha-amylase activity at both locations); Sulfolobus acidocaldarius [Ellen 2009]
- intracellular (recombinant protein in Xanthomonas campestris, a Gram-negative bacterium); Pyrococcus woesei [Konsoula 2008]
- lysosome (isoenzymes alpha-I1 and alpha-I2 and muscle alpha-amylase); Ascaris suum [Zoltowska 2001]
- membrane; Sulfolobus acidocaldarius [Choi KH 2015]
- membrane (bound); Halothermothrix orenii [Tan 2008]
- membrane (bound to, the enzyme is latent in membrane vesicles); Bacillus subtilis [Maentsaelae 1979]
- microsome (muscle alpha-amylase); Ascaris suum [Zoltowska 2001]
- outer membrane; Bacteroides thetaiotaomicron [Koropatkin 2010]
- periplasm; Streptomyces hygroscopicus [Hoshiko 1987]
- plastid (Golgi-to-plastid traffic appears to be involved in the transport of glycoproteins to plastids); Oryza sativa [Kitajima 2009]

References:
[De Mot 1987] De Mot, R.; Verachtert, H. Purification and characterization of extracellular alpha-amylase and glucoamylase from the yeast Candida antarctica CBS 6678 (1987), Eur. J. Biochem., 164, 643-654.
[Melasniemi 1987] Melasniemi, H. Characterization of alpha-amylase and pullulanase activities of Clostridium thermohydrosulfuricum. Evidence for a novel thermostable amylase (1987), Biochem. J., 246, 193-197.
[Kelly 1985] Kelly, C.T.; Moriarty, M.E.; Fogarty, W.M. Thermostable extracellular alpha-amylase and alpha-glucosidase of Lipomyces starkeyi (1985), Appl. Microbiol. Biotechnol., 22, 352-358.
[Ohno 1992] Ohno, N.; Ijuin, T.; Song, S.; Uchiyama, S.; Shinoyama, H.; Ando, A.; Fujii, T. Purification and Properties of Amylases Extracellularly Produced by an Imperfect Fungus, Fusidium sp. BX-1 in a Glycerol Medium. (1992), Biosci. Biotechnol. Biochem., 56, 465-471.
[Beers 1990] Beers, E.P.; Duke, S.H. Characterization of alpha-amylase from shoots and cotyledons of pea (Pisum sativum L.) seedlings (1990), Plant Physiol., 92, 1154-1163.
[Virolle 1988b] Virolle, M.J.; Long, C.M.; Chang, S.; Bibb, M.J. Cloning, characterisation and regulation of an alpha-amylase gene from Streptomyces venezuelae (1988), Gene, 74, 321-334.
[Tsvetkov 1989] Tsvetkov, V.T.; Emanuilova, E.I. Purification and properties of heat stable alpha-amylase from Bacillus brevis (1989), Appl. Microbiol. Biotechnol., 31, 246-248.
[Bajpai 1989] Bajpai, P.; Bajpai, P.K. High-temperature alkaline alpha-amylase from Bacillus licheniformis TCRDC-B13 (1989), Biotechnol. Bioeng., 33, 72-78.
[Gogoi 1987] Gogoi, B.K.; Bezbaruah, R.L.; Pillai, K.R.; Baruah, J.N. Production, purification and characterization of an alpha-amylase produced by Saccharomycopsis fibuligera (1987), J. Appl. Bacteriol., 63, 373-379.
[Hoshiko 1987] Hoshiko, S.; Makabe, O.; Nojiri, C.; Katsumata, K.; Satoh, E.; Nagaoka, K. Molecular cloning and characterization of the Streptomyces hygroscopicus alpha-amylase gene (1987), J. Bacteriol., 169, 1029-1036.
[Bhella 1985] Bhella, R.S.; Altosaar, I. Purification and some properties of the extracellular alpha-amylase from Aspergillus awamori (1985), Can. J. Microbiol., 31, 149-153.
[Kekos 1983] Kekos, D.; Macris, B.J. Production and characterization of amylase from Calvatia gigantea (1983), Appl. Environ. Microbiol., 45, 935-941.
[Uchino 1982] Uchino, F. A thermostable and unusually acidophilic amylase produced by a thermophilic acidophilic Bacillus sp. (1982), Agric. Biol. Chem., 46, 7-13.
[Maentsaelae 1979] Maentsaelae, P.; Zalkin, H. Membrane-bound and soluble extracellular alpha-amylase from Bacillus subtilis (1979), J. Biol. Chem., 254, 8540-8547.
[Moulin 1978] Moulin, G.; Glazy, P. Etude de l'alpha amylase de la paroi de Pichia burtonii Boidin (1978), Z. Allg. Mikrobiol., 18, 269-274.
[Glymph 1977] Glymph, J.L.; Stutzenberger, F.J. Production, purification, and characterization of alpha-amylase from Thermomonospora curvata (1977), Appl. Environ. Microbiol., 34, 391-397.
[McWethy 1977] McWethy, S.J.; Hartman, P.A. Purification and some properties of an extracellular alpha-amylase from Bacteroides amylophilus (1977), J. Bacteriol., 129, 1537-1544.
[Kato 1975] Kato, K.; Sugimoto, T.; Amemura, A.; Harada, T. A Pseudomonas intracellular amylase with high activity on maltodextrins and cyclodextrins (1975), Biochim. Biophys. Acta, 391, 96-108.
[Laderman 1993] Laderman, K.A.; Davis, B.R.; Krutzsch, H.C.; Lewis, M.S.; Griko, Y.V.; Privalov, P.L.; Anfinsen, C.B. The purification and characterization of an extremely thermostable alpha-amylase from the hyperthermophilic archaebacterium Pyrococcus furiosus (1993), J. Biol. Chem., 268, 24394-24401.
[Jorgensen 1997] Jorgensen, S.; Vorgias, C.E.; Antranikian G. Cloning, sequencing, characterization, and expression of an extracellular alpha-amylase from the hyperthermophilic archaeon Pyrococcus furiosus in Escherichia coli and Bacillus subtilis (1997), J. Biol. Chem., 272, 16335-16342.
[Igarashi 1998] Igarashi, K.; Hatada, Y.; Hagihara, H.; Saeki, K.; Takaiwa, M.; Uemura, T.; Ara, K.; Ozaki, K.; Kawai, S.; Kobayashi, T.; Ito, S. Enzymatic properties of a novel liquefying alpha-amylase from an alkaliphilic Bacillus isolate and entire nucleotide and amino acid sequences (1998), Appl. Environ. Microbiol., 64, 3282-3289.
[Schwermann 1994] Schwermann, B.; Pfau, K.; Liliensiek, B.; Schleyer, M.; Fischer, T.; Bakker, E.P. Purification, properties and structural aspects of a thermoacidophilic alpha-amylase from Alicyclobacillus acidocaldarius ATCC 27009. Insight into acidostability of proteins (1994), Eur. J. Biochem., 226, 981-991.
[Pfueller 1969] Pfueller, S.L.; Elliott, W.H. The extracellular alpha-amylase of Bacillus stearothermophilus (1969), J. Biol. Chem., 244, 48-54.
[Farez-Vidal 1995] Farez-Vidal, M.E.; Fernandez-Vivas, A.; Gonzales, F.; Arias, J.M. Properties and significance of an alpha-amylase produced by Myxococcus coralloides D (1995), J. Appl. Bacteriol., 78, 14-19.
[Dey 1999] Dey, S.; Agarwal, S.O. Characterization of a thermostable alpha-amylase from a thermophilic Streptomyces megasporus strain SD12 (1999), Indian J. Biochem. Biophys., 36, 150-157.
[Chiba 1991] Chiba, Y.; Nieda, Y.; Nakayima, T.; Ichishima, E. Unique enzymatic properties of alpha-amylase-III from suspension-cultured rice cells (1991), Agric. Biol. Chem., 55, 901-902.
[Coronado 2000] Coronado, M.J.; Vargas, C.; Hofemeister, J.; Ventosa, A.; Nieto, J.J. Production and biochemical characterization of an alpha-amylase from the moderate halophile Halomonas meridiana (2000), FEMS Microbiol. Lett., 183, 67-71.
[Leloup 1997] Leloup, L.; Haddaoui, E.A.; Chambert, R.; Petit-Glatron, M.F. Characterization of the rate-limiting step of the secretion of Bacillus subtilis alpha-amylase overproduced during the exponential phase of growth (1997), Microbiology, 143, 3295-3303.
[Dercova 1991] Dercova, K.; Augustin, J.; Krajcova, D. Cell growth and alpha-amylase production characteristics of Bacillus subtilis (1991), Folia Microbiol. (Praha), 37, 17-23.
[Ilori 1997] Ilori, M.O.; Amund, O.O.; Omidiji, O. Purification and properties of an alpha-amylase produced by a cassava-fermenting strain of Micrococcus luteus (1997), Folia Microbiol. (Praha), 42, 445-449.
[Adeleye 1990] Adeleye, A.I. Purification and properties of alpha-amylase from Micrococcus varians (1990), J. Basic Microbiol., 30, 717-722.
[Mishra 1996] Mishra, R.S.; Maheshwari, R. Amylases of the thermophilic fungus Thermomyces lanuginosus: their purification, properties, action on starch and response to heat (1996), J. Biosci., 21, 653-672.
[Zoltowska 2001] Zoltowska, K. Purification and characterization of alpha-amylases from the intestine and muscle of Ascaris suum (Nematoda) (2001), Acta Biochim. Pol., 48, 763-774.
[Aguilar 2000] Aguilar, G.; Morlon-Guyot, J.; Trejo-Aguilar, B.; Guyot, J.P. Purification and characterization of an extracellular alpha-amylase produced by Lactobacillus manihotivorans LMG 18010, an amylolytic lactic acid bacterium (2000), Enzyme Microb. Technol., 27, 406-413.
[Wanderley 2004] Wanderley, K.J.; Torres, F.A.; Moraes, L.M.; Ulhoa, C.J. Biochemical characterization of alpha-amylase from the yeast Cryptococcus flavus (2004), FEMS Microbiol. Lett., 231, 165-169.
[Deutch 2002] Deutch, C.E. Characterization of a salt-tolerant extracellular alpha-amylase from Bacillus dipsosauri (2002), Lett. Appl. Microbiol., 35, 78-84.
[Fisher 2006] Fisher, S.Z.; Govindasamy, L.; Tu, C.; Agbandje-McKenna, M.; Silverman, D.N.; Rajaniemi, H.J.; McKenna, R. Structure of human salivary alpha-amylase crystallized in a C-centered monoclinic space group (2006), Acta Crystallogr. Sect. F, 62, 88-93.
[Ballschmiter 2006] Ballschmiter, M.; Fuetterer, O.; Liebl, W. Identification and characterization of a novel intracellular alkaline alpha-amylase from the hyperthermophilic bacterium Thermotoga maritima MSB8 (2006), Appl. Environ. Microbiol., 72, 2206-2211.
[Das 2004] Das, K.; Doley, R.; Mukherjee, A.K. Purification and biochemical characterization of a thermostable, alkaliphilic, extracellular alpha-amylase from Bacillus subtilis DM-03, a strain isolated from the traditional fermented food of India (2004), Biotechnol. Appl. Biochem., 40, 291-298.
[Ezeji 2005] Ezeji, T.C.; Wolf, A.; Bahl, H. Isolation, characterization, and identification of Geobacillus thermodenitrificans HRO10, an alpha-amylase and alpha-glucosidase producing thermophile (2005), Can. J. Microbiol., 51, 685-693.
[Najafi 2005a] Najafi, M.F.; Kembhavi, A. One step purification and characterization of an extracellular alpha-amylase from marine Vibrio sp. (2005), Enzyme Microb. Technol., 36, 535-539.
[Hutcheon 2005] Hutcheon, G.W.; Vasisht, N.; Bolhuis, A. Characterisation of a highly stable alpha-amylase from the halophilic archaeon Haloarcula hispanica (2005), Extremophiles, 9, 487-495.
[Sivakumar 2006] Sivakumar, N.; Li, N.; Tang, J.W.; Patel, B.K.; Swaminathan, K. Crystal structure of AmyA lacks acidic surface and provide insights into protein stability at poly-extreme condition (2006), FEBS Lett., 580, 2646-2652.
[De 2005] De, M.; Das, K.P.; Chakrabartty, P.K. Purification and characterization of alpha-amylase from Bacillus amyloliquefaciens NCIM 2829 (2005), Indian J. Biochem. Biophys., 42, 287-294.
[Ezeji 2006] Ezeji, T.C.; Bahl, H. Purification, characterization, and synergistic action of phytate-resistant alpha-amylase and alpha-glucosidase from Geobacillus thermodenitrificans HRO10 (2006), J. Biotechnol., 125, 27-38.
[Babacan 2005] Babacan, S.; Rand, A.G. Purification of amylase from honey (2005), J. Food Sci., 70, C413-C418.
[Najafi 2005b] Najafi, M.F.; Deobagkar, D.; Deobagkar, D. Purification and characterization of an extracellular alpha-amylase from Bacillus subtilis AX20 (2005), Protein Expr. Purif., 41, 349-354.
[Ul-Haq 2007] Ul-Haq, I.; Ashraf, H.; Ali, S.; Qadeer, M.A. Kinetic characterization of extracellular alpha-amylase from a derepressed mutant of Bacillus licheniformis (2007), Appl. Biochem. Biotechnol., 141, 251-264.
[Takeuchi 2006] Takeuchi, A.; Shimizu-Ibuka, A.; Nishiyama, Y.; Mura, K.; Okada, S.; Tokue, C.; Arai, S. Purification and characterization of an alpha-amylase of Pichia burtonii isolated from the traditional starter "murcha" in Nepal (2006), Biosci. Biotechnol. Biochem., 70, 3019-3024.
[Champreda 2007] Champreda, V.; Kanokratana, P.; Sriprang, R.; Tanapongpipat, S.; Eurwilaichitr, L. Purification, biochemical characterization, and gene cloning of a new extracellular thermotolerant and glucose tolerant maltooligosaccharide-forming alpha-amylase from an endophytic ascomycete Fusicoccum sp. BCC4124 (2007), Biosci. Biotechnol. Biochem., 71, 2010-2020.
[Wang 2006] Wang, N.; Zhang, Y.; Wang, Q.; Liu, J.; Wang, H.; Xue, Y.; Ma, Y. Gene cloning and characterization of a novel alpha-amylase from alkaliphilic Alkalimonas amylolytica (2006), Biotechnol. J., 1, 1258-1265.
[Ghasemi 2007] Ghasemi, A.; Khajeh, K.; Ranjbar, B. Stabilization of Bacillus licheniformis alpha-amylase by specific antibody which recognizes the N-terminal fragment of the enzyme (2007), Int. J. Biol. Macromol., 41, 162-167.
[Wang 2007] Wang, L.; Zhou, Q.; Chen, H.; Chu, Z.; Lu, J.; Zhang, Y.; Yang, S. Efficient solubilization, purification of recombinant extracellular alpha-amylase from Pyrococcus furiosus expressed as inclusion bodies in Escherichia coli (2007), J. Ind. Microbiol. Biotechnol., 34, 187-192.
[van der Kaaij 2007] van der Kaaij, R.M.; Janecek, S.; van der Maarel, M.J.; Dijkhuizen, L. Phylogenetic and biochemical characterization of a novel cluster of intracellular fungal alpha-amylase enzymes (2007), Microbiology, 153, 4003-4015.
[Konsoula 2008] Konsoula, Z.; Liakopoulou-Kyriakides, M.; Perysinakis, A.; Chira, P.; Afendra, A.; Drainas, C.; Kyriakidis, D.A. Heterologous expression of a hyperthermophilic alpha-amylase in xanthan gum producing Xanthomonas campestris cells (2008), Appl. Biochem. Biotechnol., 149, 99-108.
[Wang 2008] Wang, S.; Lu, Z.; Lu, M.; Qin, S.; Liu, H.; Deng, X.; Lin, Q.; Chen, J. Identification of archaeon-producing hyperthermophilic alpha-amylase and characterization of the alpha-amylase (2008), Appl. Microbiol. Biotechnol., 80, 605-614.
[Tan 2008] Tan, T.C.; Mijts, B.N.; Swaminathan, K.; Patel, B.K.; Divne, C. Crystal structure of the polyextremophilic alpha-amylase AmyB from Halothermothrix orenii: details of a productive enzyme-substrate complex and an N-domain with a role in binding raw starch (2008), J. Mol. Biol., 378, 852-870.
[Baysal 2008] Baysal, Z.; Uyar, F.; Dogru, M.; Alkan, H. Production of extracellular alkaline alpha-amylase by solid state fermentation with a newly isolated Bacillus sp (2008), Prep. Biochem. Biotechnol., 38, 184-190.
[Rao 2009] Rao, J.L.; Satyanarayana, T. Hyperthermostable, Ca(2+)-independent, and high maltose-forming alpha-amylase production by an extreme thermophile Geobacillus thermoleovorans: Whole cell immobilization (2009), Appl. Biochem. Biotechnol., 159, 464-477.
[Hmidet 2010] Hmidet, N.; Maalej, H.; Haddar, A.; Nasri, M. A Novel alpha-amylase from Bacillus mojavensis A21: Purification and biochemical characterization (2010), Appl. Biochem. Biotechnol., 162, 1018-1030.
[Reyes-Sosa 2010] Reyes-Sosa, F.M.; Molina-Heredia, F.P.; De la Rosa, M.A. A novel alpha-amylase from the cyanobacterium Nostoc sp. PCC 7119 (2010), Appl. Microbiol. Biotechnol., 86, 131-141.
[Dheeran 2010] Dheeran, P.; Kumar, S.; Jaiswal, Y.K.; Adhikari, D.K. Characterization of hyperthermostable alpha-amylase from Geobacillus sp. IIPTN (2010), Appl. Microbiol. Biotechnol., 86, 1857-1866.
[Park 2010] Park, K.M.; Jun, S.Y.; Choi, K.H.; Park, K.H.; Park, C.S.; Cha, J. Characterization of an exo-acting intracellular alpha-amylase from the hyperthermophilic bacterium Thermotoga neapolitana (2010), Appl. Microbiol. Biotechnol., 86, 555-566.
[Eom 2009] Eom, H.J.; Moon, J.S.; Seo, E.Y.; Han, N.S. Heterologous expression and secretion of Lactobacillus amylovorus alpha-amylase in Leuconostoc citreum (2009), Biotechnol. Lett., 31, 1783-1788.
[de Barros 2009] de Barros, M.C.; do Nascimento Silva, R.; Ramada, M.H.; Galdino, A.S.; de Moraes, L.M.; Torres, F.A.; Ulhoa, C.J. The influence of N-glycosylation on biochemical properties of Amy1, an alpha-amylase from the yeast Cryptococcus flavus (2009), Carbohydr. Res., 344, 1682-1686.
[Kitajima 2009] Kitajima, A.; Asatsuma, S.; Okada, H.; Hamada, Y.; Kaneko, K.; Nanjo, Y.; Kawagoe, Y.; Toyooka, K.; Matsuoka, K.; Takeuchi, M.; Nakano, A.; Mitsui, T. The rice alpha-amylase glycoprotein is targeted from the Golgi apparatus through the secretory pathway to the plastids (2009), Plant Cell, 21, 2844-2858.
[Kubrak 2010] Kubrak, O.I.; Storey, J.M.; Storey, K.B.; Lushchak, V.I. Production and properties of alpha-amylase from Bacillus sp. BKL20 (2010), Can. J. Microbiol., 56, 279-288.
[Galdino 2011] Galdino, A.S.; Silva, R.N.; Lottermann, M.T.; Alvares, A.C.; de Moraes, L.M.; Torres, F.A.; de Freitas, S.M.; Ulhoa, C.J. Biochemical and structural characterization of Amy1: an alpha-amylase from Cryptococcus flavus expressed in Saccharomyces cerevisiae (2011), Enzyme Res., 2011, 157294.
[Wasko 2010] Wasko, A.; Polak-Berecka, M.; Targonski, Z. A new protein of alpha-amylase activity from Lactococcus lactis (2010), J. Microbiol. Biotechnol., 20, 1307-1313.
[Hostinova 2010] Hostinova, E.; Janecek, S.; Gasperik, J. Gene sequence, bioinformatics and enzymatic characterization of alpha-amylase from Saccharomycopsis fibuligera KZ (2010), Protein J., 29, 355-364.
[Koropatkin 2010] Koropatkin, N.M.; Smith, T.J. SusG: a unique cell-membrane-associated alpha-amylase from a prominent human gut symbiont targets complex starch molecules (2010), Structure, 18, 200-215.
[Haseltine 1999a] Haseltine, C.; Montalvo-Rodriguez, R.; Carl, A.; Bini, E.; Blum, P. Extragenic pleiotropic mutations that repress glycosyl hydrolase expression in the hyperthermophilic archaeon Sulfolobus solfataricus (1999), Genetics, 152, 1353-1361.
[Brown 1990] Brown, S.H.; Costantino, H.R.; Kelly, R.M. Characterization of amylolytic enzyme activities associated with the hyperthermophilic archaebacterium Pyrococcus furiosus (1990), Appl. Environ. Microbiol., 56, 1985-1991.
[Dong 1997] Dong, G.; Vieille, C.; Savchenko, A.; Zeikus, J. Cloning, sequencing, and expression of the gene encoding extracellular alpha-amylase from Pyrococcus furiosus and biochemical characterization of the recombinant enzyme (1997), Appl. Environ. Microbiol., 63, 3569-3576.
[Tachibana 1996] Tachibana, Y.; Mendez Leclerre, M.; Fujiwara, S.; Takagi, M.; Imanaka, T. Cloning and expression of the alpha-amylase gene from the hyperthermophilic archaeon Pyrococcus sp. KOD 1, and characterization of the enzyme (1996), J. Ferment. Bioeng., 82, 224-232.
[Brown 2013] Brown, I.; Dafforn, T.R.; Fryer, P.J.; Cox, P.W. Kinetic study of the thermal denaturation of a hyperthermostable extracellular alpha-amylase from Pyrococcus furiosus (2013), Biochim. Biophys. Acta, 1834, 2600-2605.
[Ellen 2009] Ellen, A.F.; Albers, S.V.; Driessen, A.J. Comparative study of the extracellular proteome of Sulfolobus species reveals limited secretion. (2009), Extremophiles, 14, 87-98.
[Haseltine 1996] Haseltine, C.; Rolfsmeier, M.; Blum, P. The glucose effect and regulation of alpha-amylase synthesis in the hyperthermophilic archaeon Sulfolobus solfataricus (1996), J. Bacteriol., 178, 945-950.
[Haseltine 1999b] Haseltine, C.; Montalvo-Rodriguez, R.; Bini, E.; Carl, A.; Blum, P. Coordinate transcriptional control in the hyperthermophilic archaeon Sulfolobus solfataricus (1999), J. Bacteriol., 181, 3920-3927.
[Worthington 2003] Worthington, P.; Hoang, V.; Perez-Pomares, F.; Blum, P. Targeted disruption of the alpha-amylase gene in the hyperthermophilic archaeon Sulfolobus solfataricus (2003), J. Bacteriol., 185, 482-488.
[Onodera 2013] Onodera, M.; Yatsunami, R.; Tsukimura, W.; Fukui, T.; Nakasone, K.; Takashina, T.; Nakamura, S. Gene analysis, expression, and characterization of an intracellular alpha-amylase from the extremely halophilic archaeon Haloarcula japonica (2013), Biosci. Biotechnol. Biochem., 77, 281-288.
[Moshfegh 2013] Moshfegh, M.; Shahverdi, A.R.; Zarrini, G.; Faramarzi, M.A. Biochemical characterization of an extracellular polyextremophilic alpha-amylase from the halophilic archaeon Halorubrum xinjiangense (2013), Extremophiles, 17, 677-687.
[Perez-Pomares 2003] Perez-Pomares, F.; Bautista, V.; Ferrer, J.; Pire, C.; Marhuenda-Egea, F.C.; Bonete, M.J. alpha-Amylase activity from the halophilic archaeon Haloferax mediterranei (2003), Extremophiles, 7, 299-306.
[Fukushima 2005] Fukushima, T.; Mizuki, T.; Echigo, A.; Inoue, A.; Usami, R. Organic solvent tolerance of halophilic alpha-amylase from a Haloarchaeon, Haloarcula sp. strain S-1 (2005), Extremophiles, 9, 85-89.
[Kumar 2012] Kumar, D.; Muthukumar, M.; Garg, N. Kinetics of fungal extracellular alpha-amylase from Fusarium solani immobilized in calcium alginate beads (2012), J. Environ. Biol., 33, 1021-1025.
[Choi KH 2015] Choi KH, Cha J. Membrane-bound amylopullulanase is essential for starch metabolism of Sulfolobus acidocaldarius DSM639 (2015), Extremophiles, 19, 909-920.
[Aquino 2003b] Aquino, A.C.; Jorge, J.A.; Terenzi, H.F.; Polizeli, M.L. Studies on a thermostable alpha-amylase from the thermophilic fungus Scytalidium thermophilum (2003), Appl. Microbiol. Biotechnol., 61, 323-328 .
[De Oliveira 2016] De Oliveira, A.; Silvestre, M.; Garcia, N.; Alves-Prado, H.; Rodrigues, A.; Paz, M.; Fonseca, G.; Leite, R. Production and catalytic properties of amylases from Lichtheimia ramosa and Thermoascus aurantiacus by solid-state fermentation (2016), ScientificWorldJournal, 2016, 7323875 .
[Nithya 2017] Nithya, K.; Muthukumar, C.; Kadaikunnan, S.; Alharbi, N.S.; Khaled, J.M.; Dhanasekaran, D. Purification, characterization, and statistical optimization of a thermostable alpha-amylase from desert actinobacterium Streptomyces fragilis DA7-7 (2017), 3 Biotech, 7, 350 .
[Karim 2018] Karim, K.M.R.; Husaini, A.; Sing, N.N.; Sinang, F.M.; Roslan, H.A.; Hussain, H. Purification of an alpha amylase from Aspergillus flavus NSH9 and molecular characterization of its nucleotide gene sequence (2018), 3 Biotech, 8, 204 .
[Bhanja Dey 2015] Bhanja Dey, T.; Banerjee, R. Purification, biochemical characterization and application of alpha-amylase produced by Aspergillus oryzae IFO-30103 (2015), Biocatal. Agricult. Biotechnol., 4, 83-90 .
[Abdulaal 2018] Abdulaal, W.H. Purification and characterization of alpha-amylase from Trichoderma pseudokoningii (2018), BMC Biochem., 19, 4 .
[Channale 2016] Channale, S.M.; Bhide, A.J.; Yadav, Y.; Kashyap, G.; Pawar, P.K.; Maheshwari, V.L.; Ramasamy, S.; Giri, A.P. Characterization of two coleopteran alpha-amylases and molecular insights into their differential inhibition by synthetic alpha-amylase inhibitor, acarbose (2016), Insect Biochem. Mol. Biol., 74, 1-11 .
[Myers 2018] Myers, A.J.; Gondhalekar, A.D.; Fardisi, M.; Pluchar, K.D.; Saltzmann, K.D.; Bennett, G.W.; Scharf, M.E. RNA interference and functional characterization of a tergal gland alpha amylase in the German cockroach, Blattella germanica L. (2018), Insect Mol. Biol., 27, 143-153 .
[Du 2018] Du, R.; Song, Q.; Zhang, Q.; Zhao, F.; Kim, R.C.; Zhou, Z.; Han, Y. Purification and characterization of novel thermostable and Ca-independent alpha-amylase produced by Bacillus amyloliquefaciens BH072 (2018), Int. J. Biol. Macromol., 115, 1151-1156 .
[Wang 2019] Wang, Y.C.; Zhao, N.; Ma, J.W.; Liu, J.; Yan, Q.J.; Jiang, Z.Q. High-level expression of a novel alpha-amylase from Thermomyces dupontii in Pichia pastoris and its application in maltose syrup production (2019), Int. J. Biol. Macromol., 127, 683-692 .
[Jung 2019] Jung, J.H.; An, Y.K.; Son, S.Y.; Jeong, S.Y.; Seo, D.H.; Kim, M.K.; Park, C.S. Characterization of a novel extracellular alpha-amylase from Ruminococcus bromii ATCC 27255 with neopullulanase-like activity (2019), Int. J. Biol. Macromol., 130, 605-614 .
[Allala 2019] Allala, F.; Bouacem, K.; Boucherba, N.; Azzouz, Z.; Mechri, S.; Sahnoun, M.; Benallaoua, S.; Hacene, H.; Jaouadi, B.; Bouanane-Darenfed, A. Purification, biochemical, and molecular characterization of a novel extracellular thermostable and alkaline alpha-amylase from Tepidimonas fonticaldi strain HB23 (2019), Int. J. Biol. Macromol., 132, 558-574 .
[Shukla 2016] Shukla, R.J.; Singh, S.P. Structural and catalytic properties of immobilized alpha-amylase from Laceyella sacchari TSI-2 (2016), Int. J. Biol. Macromol., 85, 208-216 .
[Santorelli 2016] Santorelli, M.; Maurelli, L.; Pocsfalvi, G.; Fiume, I.; Squillaci, G.; La Cara, F.; Del Monaco, G.; Morana, A. Isolation and characterisation of a novel alpha-amylase from the extreme haloarchaeon Haloterrigena turkmenica (2016), Int. J. Biol. Macromol., 92, 174-184 .
[Roy 2015] Roy, J.K.; Manhar, A.K.; Nath, D.; Mandal, M.; Mukherjee, A.K. Cloning and extracellular expression of a raw starch digesting alpha-amylase (Blamy-I) and its application in bioethanol production from a non-conventional source of starch (2015), J. Basic Microbiol., 55, 1287-1298 .
[Roohi 2018] Roohi, A.; Kuddus, M. Strain improvement studies on Microbacterium foliorum GA2 for production of alpha-amylase in solid state fermentation Biochemical characteristics and wash performance analysis at low temperatures (2018), J. Gen. Appl. Microbiol., 63, 347-354 .
[Emampour 2015] Emampour, M.; Noghabi, K.; Zahiri, H. Molecular cloning and biochemical characterization of a novel cold-adapted alpha-amylase with multiple extremozyme characteristics (2015), J. Mol. Catal. B, 111, 79-86 .
[Abdullah 2015] Abdullah, R.; Ikram-Ul-Ha, I. Purification and characterisation of alpha-amylase produced by mutant strain of Aspergillus oryzae EMS-18 (2015), Nat. Prod. Res., 29, 710-716 .
[Jiang 2016] Jiang, T.; Huang, M.; He, H.; Lu, J.; Zhou, X.; Cai, M.; Zhang, Y. Bioprocess exploration for thermostable alpha-amylase production of a deep-sea thermophile Geobacillus sp. in high-temperature bioreactor (2016), Prep. Biochem. Biotechnol., 46, 620-627 .
[Arabaci 2018] Arabaci, N.; Arikan, B. Isolation and characterization of a cold-active, alkaline, detergent stable alpha-amylase from a novel bacterium Bacillus subtilis N8 (2018), Prep. Biochem. Biotechnol., 48, 419-426 .
[Jiang 2015] Jiang, T.; Cai, M.; Huang, M.; He, H.; Lu, J.; Zhou, X.; Zhang, Y. Characterization of a thermostable raw-starch hydrolyzing alpha-amylase from deep-sea thermophile Geobacillus sp. (2015), Protein Expr. Purif., 114, 15-22 .
[Xu 2018] Xu, Q.; Cao, Y.; Li, X.; Liu, L.; Qin, S.; Wang, Y.; Cao, Y.; Xu, H.; Qiao, D. Purification and characterization of a novel intracellular alpha-amylase with a wide variety of substrates hydrolysis and transglycosylation activity from Paenibacillus sp. SSG-1 (2018), Protein Expr. Purif., 144, 62-70 .
[Adejuwon 2011] Adejuwon, A.O. Nutritional factors affecting the production of alpha-amylase in Lasiodiplodia theobromae Pat. (2011), Biotechnol. Bioinf. Bioeng., 1, 131-135 .
[Adejuwon 2017] Adejuwon, A.O; Tsygankova, V.A. Use of tropical strains Aspergillus vadensis and Aspergillus oryzae as producers of alpha-amylases in biotechnological practice (2017), Int. J. Med. Biotechnol. Genet., 5, 57-63 .
[Adejuvon 2018] Adejuvon, A.; Tsygankova, V.A.; Alonge, A. Effect of cultivation conditions on activity of alpha-amylase from a tropical strain Aspergillus flavus Link (2018), J. Microbiol. Biotechnol. Food Sci., 7, 571-575 .